L-glutamate:NADP+ oxidoreductase
KEGG reaction R13716

## Equation
L-Glutamate + NADP+ <=> 2-Iminoglutarate + NADPH + H+

## Substrate-product pairs
* L-Glutamate / 2-Iminoglutarate (RC02566)

## Enzymes
* glutamate dehydrogenase (NADP+) (EC 1.4.1.4)

## Orthologs
* glutamate dehydrogenase (NADP+) (gdhA, K00262): budding yeast GDH3, GDH1; Arabidopsis AT1G51720; E. coli gdhA

## Comment
* the first step of two-step reaction (see R00248, R13716+R13715)
